L-lysine biosynthesis VI

Organism: Arabidopsis thaliana
Source: AraCyc PMN 17

Reactions in order:
1. L-aspartate + ATP => L-aspartyl-4-phosphate + ADP (EC 2.7.2.4; ASPARTATEKIN-RXN)
   enzyme: aspartate kinase, encoded by AK-HSDH1 (AT1G31230); activated by L-valine, L-alanine, L-serine, L-isoleucine, L-cysteine; inhibited by L-leucine; evidence: PMID 16216875. Note: The Arabidopsis gene AK-HSDH1 was overexpressed in E. coli, purified to homogeneity, and characterized [PMID 16216875]. The enzyme was shown to be bifunctional and to have both aspartate kinase and homoserine dehydrogenase activities [PMID 16216875].
   enzyme: aspartate kinase, encoded by AT5G13280, AT5G14060
   enzyme: aspartate kinase, encoded by AK-HSDH2 (AT4G19710); activated by L-leucine, L-isoleucine, L-valine, L-cysteine, L-alanine, L-serine; evidence: PMID 16216875. Note: The Arabidopsis gene AK-HSDH2 was overexpressed in E. coli, purified to homogeneity, and characterized [PMID 16216875]. The enzyme was shown to be bifunctional and to have both aspartate kinase and homoserine dehydrogenase activities [PMID 16216875].
   enzyme: aspartate kinase, encoded by AT3G02020; evidence: PMID 12602885. Note: Aspartate kinase (AK) is a key enzyme in the biosynthsis of aspartate family amino acids such as lysine, threonine, isoleucine, and methionine. In plants, two types of AK are known: one is sensitive to feedback inhibition by threonine and carries both AK and homoserine dehydrogenase (HSD) activities catalyzing the first and third step of threonine biosynthesis. The other one is monofunctional, sensitive to lysine and synergistically S-adenosylmethionine, and has only AK activity. In Arabidopsis, there are two bifunctional AK/HSD genes and three reported monofunctional AK genes.
2. L-aspartyl-4-phosphate + NADPH + H+ <=> L-aspartate 4-semialdehyde + phosphate + NADP+ (EC 1.2.1.11; ASPARTATE-SEMIALDEHYDE-DEHYDROGENASE-RXN)
   enzyme: aspartate semialdehyde dehydrogenase, encoded by AT1G14810.1
3. pyruvate + L-aspartate 4-semialdehyde => (2S,4S)-4-hydroxy-2,3,4,5-tetrahydrodipicolinate + H2O + H+ (EC 4.3.3.7; DIHYDRODIPICSYN-RXN)
   enzyme: 4-hydroxy-tetrahydrodipicolinate synthase, encoded by AT5G52100
   enzyme: dihydrodipicolinate synthase, encoded by AT2G45440; evidence: PMID 11069709. Note: Plants that have a mutation in this gene generate lower levels of lysine and accumulate higher levels of its precursor aspartate [PMID 11069709].
   enzyme: dihydrodipicolinate synthase, encoded by AT3G60880; inhibited by L-lysine (allosteric); evidence: PMID 10758475. Note: There is evidence that this enzyme has activity when the apoprotein is expressed in E.coli [PMID 10758475]. It is sensitive to lysine inhibition, but the substitution of an arginine for an important tryptophan makes the enzyme insensitive to lysline-mediated inhibition [PMID 10758475].
4. (2S,4S)-4-hydroxy-2,3,4,5-tetrahydrodipicolinate + NAD(P)H + H+ => (S)-2,3,4,5-tetrahydrodipicolinate + NAD(P)+ + H2O (EC 1.17.1.8; RXN-14014)
   enzyme: 4-hydroxy-tetrahydrodipicolinate reductase 1, chloroplastic, encoded by AT2G44040
   enzyme: 4-hydroxy-tetrahydrodipicolinate reductase, encoded by AT5G52100
   enzyme: 4-hydroxy-tetrahydrodipicolinate reductase 2, chloroplastic, encoded by AT3G59890
5. (S)-2,3,4,5-tetrahydrodipicolinate + L-glutamate + H2O + H+ <=> L,L-diaminopimelate + 2-oxoglutarate (EC 2.6.1.83; RXN-7737)
   enzyme: LL-diaminopimelate aminotransferase, encoded by AT2G13810
   enzyme: L,L-diaminopimelate aminotransferase, encoded by AT4G33680
6. L,L-diaminopimelate <=> meso-diaminopimelate (EC 5.1.1.7; DIAMINOPIMEPIM-RXN)
   enzyme: diaminopimelate epimerase, encoded by AT3G53580
7. meso-diaminopimelate + H+ => L-lysine + CO2 (EC 4.1.1.20; DIAMINOPIMDECARB-RXN)
   enzyme: diaminopimelate decarboxylase, encoded by AT3G14390, AT5G11880; evidence: PMID 15652176. Note: Diaminopimelate decarboxylase activity was detected from plants in the 60's. The gene(s) encoding the enzyme has only been recently identified. Arabidopsis contains two diaminopimelate decarboxylase genes, both were able to functionally complement the E. coli lysA mutant.

Genes (17): AK-HSDH I, AK-LYS1, CARAB-AK-LYS, AK-HSDH II, AK3, AT1G14810, CRR1, DHDPS2, DHDPS1, AT2G44040, AT3G59890, ALD1, AGD2, AT3G53580, AT3G14390, AT5G11880, AT2G16520

Identifier: PWY-5097
Pathway class: L-lysine Biosynthesis
Part of: superpathway of L-lysine, L-threonine and L-methionine biosynthesis II
References: PMID 15652176, 16361515, 8000011, 1906065, 17093042, 18310350, 20418392

Summary:
Supporting evidence for this pathway in Arabidopsis thaliana col: This pathway is on the list of Common Viridiplantae Pathways (CVP) generated for the COMET project, which includes pathways that are thought to be present in all or most Viridiplantae species including algae. All UPP pathways are automatically imported into databases regardless of Pathologic predictions. Summary from MetaCyc: General Background Six pathways are now recognized in bacteria, most algae, fungi and higher plants for the biosynthesis of lysine. They are divided into two groups - the diaminopimelate (DAP) pathways, and the L-2-aminoadipate pathways. In the pathways that belong to the DAP group, lysine is produced from aspartate (along with methionine, threonine and isoleucine). All of the DAP group pathways share the upper segments, which include the four steps required for conversion of L-aspartate to (S)-2,3,4,5-tetrahydrodipicolinate. They also share the last step, which is the conversion of the intermediate meso-diaminopimelate (D,L-DAP, or meso-DAP) to lysine. However, these pathways differ in the routes leading from (S)-2,3,4,5-tetrahydrodipicolinate to meso-diaminopimelate. The four variations include: (I) the succinylase variant (see L-lysine biosynthesis I), which involves succinylated intermediates. In this route (S)-2,3,4,5-tetrahydrodipicolinate is coverted to meso-diaminopimelate in four enzymatic steps. (II) the acetylase variant (see L-lysine biosynthesis II), which involves acetylated intermediates. This route also involves four enzymatic steps for the conversion of (S)-2,3,4,5-tetrahydrodipicolinate to meso-diaminopimelate. (III) the dehydrogenase variant (see L-lysine biosynthesis III), in which (S)-2,3,4,5-tetrahydrodipicolinate is converted to meso-diaminopimelate in a single enzymatic step. (IV) the diaminopimelate-aminotransferase variant (see L-lysine biosynthesis VI), in which (S)-2,3,4,5-tetrahydrodipicolinate is converted to meso-diaminopimelate in two steps. In addition to lysine, all of the pathways in this group also produce meso-diaminopimelate, which is an important metabolite on its own (for example, as a constituent of bacterial cell wall peptidoglycan). The two other pathways belong to the L-2-aminoadipate group. They are found in organisms that have no requirement for meso-diaminopimelate, as it is not a component of their cell walls. These pathways also share the first segments, leading to the synthesis of the intermediate L-2-aminoadipate (α-aminoadipate). However, in yeast and fungi, as well as Euglena, the pathway continues with the key enzyme α aminoadipate reductase, leading to the intermediate L-saccharopine (see L-lysine biosynthesis IV), while in prokaryotes the pathway continues in a path similar to bacterial arginine biosynthesis (see L-lysine biosynthesis V). Most of the bacteria that have been investigated in detail appear to utilize only one of these pathways [PMID 1906065]. A few exceptions include Paenibacillus macerans, in which variants (II) and (III) seem to coexist, and Corynebacterium glutamicum, in which variant (I) and (III) coexist [PMID 1906065]. Lysine is one of the 10 essential amino acids that mammals are unable to synthesize, and must therefore acquire in their diets. About This Pathway Lysine biosynthesis in plants was thought to be identical to the prokaryotic DAP (diaminopimelate) pathway that uses N-succinylated intermediates (L-lysine biosynthesis I) [PMID 15652176]. However the Arabidopsis genome does not contain a homolog of EC 2.3.1.117. Furthermore, the Arabidopsis homologs of EC 2.6.1.17, and EC 3.5.1.18, are not likely to function in lysine biosynthesis [PMID 15652176]. It was thus suggested that plants may synthesize lysine via an enzyme that bypasses the three reactions by directly converting tetrahydrodipicolinate to L,L-diaminopimelate. An Arabidopsis enzyme that catalyzes this reaction, L,L-diaminopimelate aminotransferase, was indeed discovered [PMID 16361515]. Despite the fact that the forward reaction (towards lysine biosynthesis) seems to be unfavorable, the enzyme was shown to be involved in lysine biosynthesis under physiological conditions by functional complementation of an Escherichia coli lysine biosynthesis double mutant of dapD and dapE. The key enzyme, EC 2.6.1.83, was discovered not only in green plants, but also in bacteria belonging to the Cyanobacteria and PVC group [PMID 17093042], and in archaea of the Methanobacteria and the Methanococci classes [PMID 18371309, 20418392]. Soon after it was reported that a diverged form of the enzyme is also common in many other bacterial phyla [PMID 18310350]. Phylogenetic analyses suggested that two lateral gene transfers occurred in the DapL genes, one from archaea to bacteria, forming the DapL2 group, and one from bacteria to archaea, forming the DapL1 group [PMID 20418392]. The first committed enzyme in this pathway, EC 4.3.3.7, is feedback regulated by lysine [PMID 8000011]. Its catalyzed reaction is the rate-limiting step for lysine biosynthesis. EC 2.6.1.83, may impose another regulation point of lysine biosynthesis - using maize cultured embryo cells, it was shown that the overall rate of lysine synthesis is in the same range of the forward reaction catalyzed by this enzyme [PMID 16361515]. Lysine biosynthesis in plants occurs within chloroplasts. No evidence exists for extra plastidic location of the pathway [PMID 15652176].
